Gluconeogenesis in Streptomyces avermitilis (strain ATCC 31267 / DSM 46492 / JCM 5070 / NBRC 14893 / NCIMB 12804 / NRRL 8165 / MA-4680)

Class: Carbohydrate biosynthesis

Member: Phosphoenolpyruvate carboxykinase [GTP], gene pckG (SAV_3287), UniProt Q82I71, EC 4.1.1.32
  oxaloacetate + GTP = phosphoenolpyruvate + GDP + CO2 [RHEA:10388]
  Cofactors: Mn(2+)
  Location: Cytoplasm
  Evidence for the pathway: by sequence model
Member: Glucose-6-phosphate isomerase 1, gene pgi1 (SAV_1770), UniProt Q82M90, EC 5.3.1.9
  alpha-D-glucose 6-phosphate = beta-D-fructose 6-phosphate [RHEA:11816]
  Location: Cytoplasm
  Function: Catalyzes the reversible isomerization of glucose-6-phosphate to fructose-6-phosphate.
  Evidence for the pathway: by sequence model
Member: Glucose-6-phosphate isomerase 2, gene pgi2 (SAV_6302), UniProt Q829V7, EC 5.3.1.9
  alpha-D-glucose 6-phosphate = beta-D-fructose 6-phosphate [RHEA:11816]
  Location: Cytoplasm
  Function: Catalyzes the reversible isomerization of glucose-6-phosphate to fructose-6-phosphate.
  Evidence for the pathway: by sequence model
Member: Triosephosphate isomerase, gene tpiA (SAV_6298), UniProt Q829W1, EC 5.3.1.1
  D-glyceraldehyde 3-phosphate = dihydroxyacetone phosphate [RHEA:18585]
  Location: Cytoplasm
  Function: Involved in the gluconeogenesis. Catalyzes stereospecifically the conversion of dihydroxyacetone phosphate (DHAP) to D-glyceraldehyde-3-phosphate (G3P).
  Evidence for the pathway: by sequence model
